Folic Acid (part 11 of 43)
Mus musculus, Comparative Toxicogenomics Database, MeSH D005492

- [1,2-Dimethylhydrazine co-treated with Folic Acid] results in increased expression of CYTH2 mRNA (PMID 22206623)
- [1,2-Dimethylhydrazine co-treated with Folic Acid] results in increased expression of CYTH4 mRNA (PMID 22206623)
- [Methionine deficiency co-treated with Choline deficiency co-treated with Folic Acid deficiency] results in increased expression of CYTH4 mRNA (PMID 20938992)
- [Methionine deficiency co-treated with Choline deficiency co-treated with Folic Acid deficiency] results in increased expression of CYTIP mRNA (PMID 20938992)
- [1,2-Dimethylhydrazine co-treated with Folic Acid] results in increased expression of CZIB mRNA (PMID 22206623)
- [1,2-Dimethylhydrazine co-treated with Folic Acid] results in decreased expression of D6WSU163E mRNA (PMID 22206623)
- [1,2-Dimethylhydrazine co-treated with Folic Acid] results in decreased expression of D8ERTD738E mRNA (PMID 22206623)
- [Methionine deficiency co-treated with Choline deficiency co-treated with Folic Acid deficiency] results in increased methylation of DACT1 gene (PMID 20938992)
- [Methionine deficiency co-treated with Choline deficiency co-treated with Folic Acid deficiency] results in increased methylation of DACT2 gene (PMID 20938992)
- [1,2-Dimethylhydrazine co-treated with Folic Acid] results in decreased expression of DAD1 mRNA (PMID 22206623)
- Folic Acid inhibits the reaction [1,2-Dimethylhydrazine results in increased expression of DAG1 mRNA] (PMID 22206623)
- [1,2-Dimethylhydrazine co-treated with Folic Acid] results in decreased expression of DAGLB mRNA (PMID 22206623)
- [1,2-Dimethylhydrazine co-treated with Folic Acid] results in decreased expression of DAP mRNA (PMID 22206623)
- [1,2-Dimethylhydrazine co-treated with Folic Acid] results in increased expression of DAP3 mRNA (PMID 22206623)
- [Methionine deficiency co-treated with Choline deficiency co-treated with Folic Acid deficiency] results in increased expression of DAP3 mRNA (PMID 20938992)
- [1,2-Dimethylhydrazine co-treated with Folic Acid] results in decreased expression of DAPK2 mRNA (PMID 22206623)
- [Methionine deficiency co-treated with Choline deficiency co-treated with Folic Acid deficiency] results in decreased methylation of DAPK3 gene (PMID 20938992)
- [Methionine deficiency co-treated with Choline deficiency co-treated with Folic Acid deficiency] results in increased expression of DAPP1 mRNA (PMID 20938992)
- [1,2-Dimethylhydrazine co-treated with Folic Acid] results in decreased expression of DAXX mRNA (PMID 22206623)
- Folic Acid inhibits the reaction [1,2-Dimethylhydrazine results in increased expression of DAZAP1 mRNA] (PMID 22206623)
- [1,2-Dimethylhydrazine co-treated with Folic Acid] results in decreased expression of DAZAP2 mRNA (PMID 22206623)
- [Methionine deficiency co-treated with Choline deficiency co-treated with Folic Acid deficiency] results in decreased methylation of DAZAP2 gene (PMID 20938992)
- [1,2-Dimethylhydrazine co-treated with Folic Acid] results in increased expression of DBH mRNA (PMID 22206623)
- [1,2-Dimethylhydrazine co-treated with Folic Acid] results in decreased expression of DBI mRNA (PMID 22206623)
- Folic Acid inhibits the reaction [1,2-Dimethylhydrazine results in increased expression of DBNDD2 mRNA] (PMID 22206623)
- [Methionine deficiency co-treated with Choline deficiency co-treated with Folic Acid deficiency] results in increased expression of DBNDD2 mRNA (PMID 20938992)
- Folic Acid inhibits the reaction [1,2-Dimethylhydrazine results in increased expression of DBNL mRNA] (PMID 22206623)
- [Methionine deficiency co-treated with Choline deficiency co-treated with Folic Acid deficiency] results in decreased methylation of DBX1 gene (PMID 20938992)
- [1,2-Dimethylhydrazine co-treated with Folic Acid] results in decreased expression of DCAF11 mRNA (PMID 22206623)
- [Methionine deficiency co-treated with Choline deficiency co-treated with Folic Acid deficiency] results in increased methylation of DCAF11 gene (PMID 20938992)
- [1,2-Dimethylhydrazine co-treated with Folic Acid] results in decreased expression of DCAF12 mRNA (PMID 22206623)
- [Methionine deficiency co-treated with Choline deficiency co-treated with Folic Acid deficiency] results in decreased expression of DCAF12L1 mRNA (PMID 20938992)
- [Methionine deficiency co-treated with Choline deficiency co-treated with Folic Acid deficiency] results in decreased expression of DCAF12L2 mRNA (PMID 20938992)
- Folic Acid inhibits the reaction [1,2-Dimethylhydrazine results in decreased expression of DCAF17 mRNA] (PMID 22206623)
- [Methionine deficiency co-treated with Choline deficiency co-treated with Folic Acid deficiency] results in increased expression of DCAF7 mRNA (PMID 20938992)
- Folic Acid inhibits the reaction [1,2-Dimethylhydrazine results in decreased expression of DCAF8 mRNA] (PMID 22206623)
- [Methionine deficiency co-treated with Choline deficiency co-treated with Folic Acid deficiency] results in increased methylation of DCAF8 gene (PMID 20938992)
- Folic Acid inhibits the reaction [1,2-Dimethylhydrazine results in increased expression of DCAKD mRNA] (PMID 22206623)
- [Methionine deficiency co-treated with Choline deficiency co-treated with Folic Acid deficiency] results in decreased methylation of DCDC2A gene (PMID 20938992)
- [Methionine deficiency co-treated with Choline deficiency co-treated with Folic Acid deficiency] results in increased expression of DCDC2A mRNA (PMID 20938992)
- [Methionine deficiency co-treated with Choline deficiency co-treated with Folic Acid deficiency] results in increased expression of DCLK1 mRNA (PMID 20938992)
- [Methionine deficiency co-treated with Choline deficiency co-treated with Folic Acid deficiency] results in increased expression of DCLK2 mRNA (PMID 20938992)
- [Methionine deficiency co-treated with Choline deficiency co-treated with Folic Acid deficiency] results in decreased expression of DCLRE1C mRNA (PMID 20938992)
- [Methionine deficiency co-treated with Choline deficiency co-treated with Folic Acid deficiency] results in increased expression of DCN mRNA (PMID 20938992)
- Folic Acid inhibits the reaction [1,2-Dimethylhydrazine results in decreased expression of DCP1B mRNA] (PMID 22206623)
- [Methionine deficiency co-treated with Choline deficiency co-treated with Folic Acid deficiency] results in decreased methylation of DCPP3 gene (PMID 20938992)
- [1,2-Dimethylhydrazine co-treated with Folic Acid] results in decreased expression of DCPS mRNA (PMID 22206623)
- [Methionine deficiency co-treated with Choline deficiency co-treated with Folic Acid deficiency] results in decreased methylation of DCST1 gene (PMID 20938992)
- [Methionine deficiency co-treated with Choline deficiency co-treated with Folic Acid deficiency] results in increased expression of DCSTAMP mRNA (PMID 20938992)
- [Methionine deficiency co-treated with Choline deficiency co-treated with Folic Acid deficiency] results in increased expression of DCTD mRNA (PMID 20938992)
- [1,2-Dimethylhydrazine co-treated with Folic Acid] results in increased expression of DCTN1 mRNA (PMID 22206623)
- Folic Acid inhibits the reaction [1,2-Dimethylhydrazine results in increased expression of DCTN2 mRNA] (PMID 22206623)
- [1,2-Dimethylhydrazine co-treated with Folic Acid] results in decreased expression of DCTN3 mRNA (PMID 22206623)
- Folic Acid inhibits the reaction [1,2-Dimethylhydrazine results in decreased expression of DCTN4 mRNA] (PMID 22206623)
- [1,2-Dimethylhydrazine co-treated with Folic Acid] results in decreased expression of DCTN6 mRNA (PMID 22206623)
- [1,2-Dimethylhydrazine co-treated with Folic Acid] results in decreased expression of DCTPP1 mRNA (PMID 22206623)
- [1,2-Dimethylhydrazine co-treated with Folic Acid] results in decreased expression of DCUN1D1 mRNA (PMID 22206623)
- [Methionine deficiency co-treated with Choline deficiency co-treated with Folic Acid deficiency] results in decreased expression of DCUN1D4 mRNA (PMID 20938992)
- [1,2-Dimethylhydrazine co-treated with Folic Acid] results in decreased expression of DCUN1D5 mRNA (PMID 22206623)
- [1,2-Dimethylhydrazine co-treated with Folic Acid] results in decreased expression of DCXR mRNA (PMID 22206623)
- Folic Acid inhibits the reaction [1,2-Dimethylhydrazine results in increased expression of DDA1 mRNA] (PMID 22206623)
- [1,2-Dimethylhydrazine co-treated with Folic Acid] results in increased expression of DDB1 mRNA (PMID 22206623)
- [Methionine deficiency co-treated with Choline deficiency co-treated with Folic Acid deficiency] results in decreased methylation of DDB1 gene (PMID 20938992)
- [1,2-Dimethylhydrazine co-treated with Folic Acid] results in decreased expression of DDC mRNA (PMID 22206623)
- [1,2-Dimethylhydrazine co-treated with Folic Acid] results in decreased expression of DDIT3 mRNA (PMID 22206623)
- [Choline deficiency co-treated with Folic Acid deficiency] results in increased expression of DDIT3 protein (PMID 23439872)
- [Vitamin B 6 co-treated with Vitamin B 12 co-treated with Folic Acid] inhibits the reaction [[Air Pollutants results in increased abundance of Particulate Matter] which results in increased expression of DDIT3 protein] (PMID 37263574)
- [Folic Acid deficiency co-treated with succinylsulfathiazole] results in decreased expression of DDIT4 protein (PMID 33957263)
- [Methionine deficiency co-treated with Choline deficiency co-treated with Folic Acid deficiency] results in decreased methylation of DDIT4 gene (PMID 20938992)
- [Methionine deficiency co-treated with Choline deficiency co-treated with Folic Acid deficiency] results in decreased methylation of and results in increased expression of DDIT4L (PMID 20938992)
- [Methionine deficiency co-treated with Choline deficiency co-treated with Folic Acid deficiency] results in decreased methylation of DDIT4L gene (PMID 20938992)
- [Methionine deficiency co-treated with Choline deficiency co-treated with Folic Acid deficiency] results in increased expression of DDIT4L mRNA (PMID 20938992)
- [Methionine deficiency co-treated with Choline deficiency co-treated with Folic Acid deficiency] results in increased methylation of DDN gene (PMID 20938992)
- [1,2-Dimethylhydrazine co-treated with Folic Acid] results in decreased expression of DDOST mRNA (PMID 22206623)
- [Methionine deficiency co-treated with Choline deficiency co-treated with Folic Acid deficiency] results in increased expression of DDR1 mRNA (PMID 20938992)
- [1,2-Dimethylhydrazine co-treated with Folic Acid] results in decreased expression of DDT mRNA (PMID 22206623)
- [1,2-Dimethylhydrazine co-treated with Folic Acid] results in decreased expression of DDX17 mRNA (PMID 22206623)
- [1,2-Dimethylhydrazine co-treated with Folic Acid] results in decreased expression of DDX18 mRNA (PMID 22206623)
- [Methionine deficiency co-treated with Choline deficiency co-treated with Folic Acid deficiency] results in increased methylation of DDX20 gene (PMID 20938992)
- [1,2-Dimethylhydrazine co-treated with Folic Acid] results in decreased expression of DDX31 mRNA (PMID 22206623)
- [1,2-Dimethylhydrazine co-treated with Folic Acid] results in decreased expression of DDX39A mRNA (PMID 22206623)
- Folic Acid inhibits the reaction [1,2-Dimethylhydrazine results in increased expression of DDX39B mRNA] (PMID 22206623)
- [1,2-Dimethylhydrazine co-treated with Folic Acid] results in increased expression of DDX3X mRNA (PMID 22206623)
- Folic Acid inhibits the reaction [1,2-Dimethylhydrazine results in increased expression of DDX41 mRNA] (PMID 22206623)
- [1,2-Dimethylhydrazine co-treated with Folic Acid] results in decreased expression of DDX47 mRNA (PMID 22206623)
- [Methionine deficiency co-treated with Choline deficiency co-treated with Folic Acid deficiency] results in increased methylation of DDX49 gene (PMID 20938992)
- [1,2-Dimethylhydrazine co-treated with Folic Acid] results in decreased expression of DDX5 mRNA (PMID 22206623)
- [Methionine deficiency co-treated with Choline deficiency co-treated with Folic Acid deficiency] results in decreased methylation of DDX5 gene (PMID 20938992)
- [1,2-Dimethylhydrazine co-treated with Folic Acid] results in decreased expression of DDX50 mRNA (PMID 22206623)
- [Methionine deficiency co-treated with Choline deficiency co-treated with Folic Acid deficiency] results in decreased methylation of DDX50 gene (PMID 20938992)
- [1,2-Dimethylhydrazine co-treated with Folic Acid] results in increased expression of DDX51 mRNA (PMID 22206623)
- [1,2-Dimethylhydrazine co-treated with Folic Acid] results in increased expression of DDX52 mRNA (PMID 22206623)
- [1,2-Dimethylhydrazine co-treated with Folic Acid] results in decreased expression of DDX54 mRNA (PMID 22206623)
- [Methionine deficiency co-treated with Choline deficiency co-treated with Folic Acid deficiency] results in decreased methylation of DDX55 gene (PMID 20938992)
- [1,2-Dimethylhydrazine co-treated with Folic Acid] results in increased expression of DDX56 mRNA (PMID 22206623)
- [Methionine deficiency co-treated with Choline deficiency co-treated with Folic Acid deficiency] results in increased methylation of DDX56 gene (PMID 20938992)
- Folic Acid inhibits the reaction [1,2-Dimethylhydrazine results in decreased expression of DECR1 mRNA] (PMID 22206623)
- [Methionine deficiency co-treated with Choline deficiency co-treated with Folic Acid deficiency] results in decreased methylation of DECR1 gene (PMID 20938992)
- Folic Acid inhibits the reaction [1,2-Dimethylhydrazine results in increased expression of DEDD mRNA] (PMID 22206623)
- [Methionine deficiency co-treated with Choline deficiency co-treated with Folic Acid deficiency] results in increased methylation of DEDD gene (PMID 20938992)
- [1,2-Dimethylhydrazine co-treated with Folic Acid] results in increased expression of DEDD2 mRNA (PMID 22206623)
- [1,2-Dimethylhydrazine co-treated with Folic Acid] results in increased expression of DEF6 mRNA (PMID 22206623)
- [Methionine deficiency co-treated with Choline deficiency co-treated with Folic Acid deficiency] results in increased expression of DEF6 mRNA (PMID 20938992)
- [Doxorubicin co-treated with Folic Acid] results in increased expression of DEFA24 mRNA (PMID 28608983)
- [1,2-Dimethylhydrazine co-treated with Folic Acid] results in decreased expression of DEGS2 mRNA (PMID 22206623)
- [Methionine deficiency co-treated with Choline deficiency co-treated with Folic Acid deficiency] results in increased expression of DEGS2 mRNA (PMID 20938992)
- [Methionine deficiency co-treated with Choline deficiency co-treated with Folic Acid deficiency] results in increased methylation of DEGS2 gene (PMID 20938992)
- [1,2-Dimethylhydrazine co-treated with Folic Acid] results in decreased expression of DELE1 mRNA (PMID 22206623)
- [1,2-Dimethylhydrazine co-treated with Folic Acid] results in decreased expression of DENND10 mRNA (PMID 22206623)
- [Methionine deficiency co-treated with Choline deficiency co-treated with Folic Acid deficiency] results in increased expression of DENND1C mRNA (PMID 20938992)
- [1,2-Dimethylhydrazine co-treated with Folic Acid] results in increased expression of DENND2B mRNA (PMID 22206623)
- [Methionine deficiency co-treated with Choline deficiency co-treated with Folic Acid deficiency] results in increased methylation of DENND2D gene (PMID 20938992)
- [1,2-Dimethylhydrazine co-treated with Folic Acid] results in increased expression of DENND5A mRNA (PMID 22206623)
- [1,2-Dimethylhydrazine co-treated with Folic Acid] results in decreased expression of DENND6A mRNA (PMID 22206623)
- [Methionine deficiency co-treated with Choline deficiency co-treated with Folic Acid deficiency] results in decreased methylation of and results in increased expression of DENR (PMID 20938992)
- [Methionine deficiency co-treated with Choline deficiency co-treated with Folic Acid deficiency] results in decreased methylation of DENR gene (PMID 20938992)
- [Methionine deficiency co-treated with Choline deficiency co-treated with Folic Acid deficiency] results in increased expression of DENR mRNA (PMID 20938992)
- [1,2-Dimethylhydrazine co-treated with Folic Acid] results in increased expression of DEPDC5 mRNA (PMID 22206623)
- [Methionine co-treated with Choline co-treated with Folic Acid co-treated with Betaine co-treated with Vitamin B 12 co-treated with Zinc] results in decreased expression of DEPP1 mRNA (PMID 33549593)
- [Methionine deficiency co-treated with Choline deficiency co-treated with Folic Acid deficiency] results in decreased expression of DEPTOR mRNA (PMID 20938992)
- [1,2-Dimethylhydrazine co-treated with Folic Acid] results in decreased expression of DERL1 mRNA (PMID 22206623)
- [1,2-Dimethylhydrazine co-treated with Folic Acid] results in decreased expression of DERL2 mRNA (PMID 22206623)
- Folic Acid inhibits the reaction [1,2-Dimethylhydrazine results in increased expression of DERL3 mRNA] (PMID 22206623)
- [Folic Acid deficiency results in increased abundance of Homocysteine] which results in increased expression of DES mRNA (PMID 20116427)
- [1,2-Dimethylhydrazine co-treated with Folic Acid] results in decreased expression of DET1 mRNA (PMID 22206623)
- [Methionine deficiency co-treated with Choline deficiency co-treated with Folic Acid deficiency] results in increased expression of DET1 mRNA (PMID 20938992)
- [1,2-Dimethylhydrazine co-treated with Folic Acid] results in decreased expression of DEXI mRNA (PMID 22206623)
- [Methionine deficiency co-treated with Choline deficiency co-treated with Folic Acid deficiency] results in decreased methylation of DGAT1 gene (PMID 20938992)
- Folic Acid inhibits the reaction [1,2-Dimethylhydrazine results in increased expression of DGCR2 mRNA] (PMID 22206623)
- [1,2-Dimethylhydrazine co-treated with Folic Acid] results in decreased expression of DGKD mRNA (PMID 22206623)
- [Methionine deficiency co-treated with Choline deficiency co-treated with Folic Acid deficiency] results in decreased methylation of DGKE gene (PMID 20938992)
- [1,2-Dimethylhydrazine co-treated with Folic Acid] results in decreased expression of DGUOK mRNA (PMID 22206623)
- [Methionine deficiency co-treated with Choline deficiency co-treated with Folic Acid deficiency] results in decreased expression of DHCR7 mRNA (PMID 20938992)
- [1,2-Dimethylhydrazine co-treated with Folic Acid] results in decreased expression of DHDDS mRNA (PMID 22206623)
- [Methionine deficiency co-treated with Choline deficiency co-treated with Folic Acid deficiency] results in decreased expression of DHFR mRNA (PMID 20938992)
- Folic Acid inhibits the reaction [1,2-Dimethylhydrazine results in decreased expression of DHODH mRNA] (PMID 22206623)
- [1,2-Dimethylhydrazine co-treated with Folic Acid] results in decreased expression of DHPS mRNA (PMID 22206623)
- [1,2-Dimethylhydrazine co-treated with Folic Acid] results in decreased expression of DHRS7 mRNA (PMID 22206623)
- [Choline deficiency co-treated with Folic Acid deficiency co-treated with Methionine deficiency] results in increased expression of DHRS9 mRNA (PMID 29127188)
- [Methionine deficiency co-treated with Choline deficiency co-treated with Folic Acid deficiency] results in decreased expression of DHTKD1 mRNA (PMID 20938992)
- [Methionine deficiency co-treated with Choline deficiency co-treated with Folic Acid deficiency] results in decreased methylation of DHTKD1 gene (PMID 20938992)
- [Methionine deficiency co-treated with Choline deficiency co-treated with Folic Acid deficiency] results in increased methylation of DHX29 gene (PMID 20938992)
- [1,2-Dimethylhydrazine co-treated with Folic Acid] results in decreased expression of DHX30 mRNA (PMID 22206623)
- [1,2-Dimethylhydrazine co-treated with Folic Acid] results in decreased expression of DHX32 mRNA (PMID 22206623)
- [1,2-Dimethylhydrazine co-treated with Folic Acid] results in increased expression of DHX33 mRNA (PMID 22206623)
- [Methionine deficiency co-treated with Choline deficiency co-treated with Folic Acid deficiency] results in decreased methylation of DHX33 gene (PMID 20938992)
- [1,2-Dimethylhydrazine co-treated with Folic Acid] results in decreased expression of DHX40 mRNA (PMID 22206623)
- Folic Acid inhibits the reaction [1,2-Dimethylhydrazine results in increased expression of DHX58 mRNA] (PMID 22206623)
- [1,2-Dimethylhydrazine co-treated with Folic Acid] results in increased expression of DHX8 mRNA (PMID 22206623)
- Folic Acid inhibits the reaction [1,2-Dimethylhydrazine results in increased expression of DIABLO mRNA] (PMID 22206623)
- [1,2-Dimethylhydrazine co-treated with Folic Acid] results in decreased expression of DIAPH1 mRNA (PMID 22206623)
- [Methionine deficiency co-treated with Choline deficiency co-treated with Folic Acid deficiency] results in decreased methylation of DICER1 gene (PMID 20938992)
- [1,2-Dimethylhydrazine co-treated with Folic Acid] results in decreased expression of DIDO1 mRNA (PMID 22206623)
- [Methionine deficiency co-treated with Choline deficiency co-treated with Folic Acid deficiency] results in decreased methylation of DIDO1 gene (PMID 20938992)
- [1,2-Dimethylhydrazine co-treated with Folic Acid] results in increased expression of DIMT1 mRNA (PMID 22206623)
- [Methionine deficiency co-treated with Choline deficiency co-treated with Folic Acid deficiency] results in decreased methylation of DIO3 gene (PMID 20938992)
- [1,2-Dimethylhydrazine co-treated with Folic Acid] results in increased expression of DIP2A mRNA (PMID 22206623)
- Folic Acid inhibits the reaction [1,2-Dimethylhydrazine results in decreased expression of DIP2C mRNA] (PMID 22206623)
- [1,2-Dimethylhydrazine co-treated with Folic Acid] results in decreased expression of DIPK1B mRNA (PMID 22206623)
- [Methionine deficiency co-treated with Choline deficiency co-treated with Folic Acid deficiency] results in decreased methylation of DIRAS1 gene (PMID 20938992)
- [1,2-Dimethylhydrazine co-treated with Folic Acid] results in increased expression of DIS3 mRNA (PMID 22206623)
- [Methionine deficiency co-treated with Choline deficiency co-treated with Folic Acid deficiency] results in increased methylation of DISP2 gene (PMID 20938992)
- [Methionine deficiency co-treated with Choline deficiency co-treated with Folic Acid deficiency] results in decreased methylation of DISP3 gene (PMID 20938992)
- [Methionine deficiency co-treated with Choline deficiency co-treated with Folic Acid deficiency] results in increased methylation of DKC1 gene (PMID 20938992)
- [Methionine deficiency co-treated with Choline deficiency co-treated with Folic Acid deficiency] results in decreased methylation of DKK2 gene (PMID 20938992)
- [Methionine deficiency co-treated with Choline deficiency co-treated with Folic Acid deficiency] results in decreased methylation of and results in increased expression of DKK3 (PMID 20938992)
- [Methionine deficiency co-treated with Choline deficiency co-treated with Folic Acid deficiency] results in decreased methylation of DKK3 gene (PMID 20938992)
- [Methionine deficiency co-treated with Choline deficiency co-treated with Folic Acid deficiency] results in increased expression of DKK3 mRNA (PMID 20938992)
- [1,2-Dimethylhydrazine co-treated with Folic Acid] results in decreased expression of DLAT mRNA (PMID 22206623)
- [1,2-Dimethylhydrazine co-treated with Folic Acid] results in decreased expression of DLD mRNA (PMID 22206623)
- [1,2-Dimethylhydrazine co-treated with Folic Acid] results in decreased expression of DLG1 mRNA (PMID 22206623)
- [Methionine deficiency co-treated with Choline deficiency co-treated with Folic Acid deficiency] results in decreased methylation of and results in increased expression of DLGAP2 (PMID 20938992)
- [Methionine deficiency co-treated with Choline deficiency co-treated with Folic Acid deficiency] results in decreased methylation of DLGAP2 gene (PMID 20938992)
- [Methionine deficiency co-treated with Choline deficiency co-treated with Folic Acid deficiency] results in increased expression of DLGAP2 mRNA (PMID 20938992)
- Folic Acid inhibits the reaction [1,2-Dimethylhydrazine results in increased expression of DLGAP4 mRNA] (PMID 22206623)
- [Methionine deficiency co-treated with Choline deficiency co-treated with Folic Acid deficiency] results in decreased methylation of DLGAP4 gene (PMID 20938992)
- [Folic Acid co-treated with sodium arsenite] results in decreased methylation of DLK1 mRNA (PMID 22959928)
- [Methionine deficiency co-treated with Choline deficiency co-treated with Folic Acid deficiency] results in increased methylation of DLL4 gene (PMID 20938992)
- [Methionine deficiency co-treated with Choline deficiency co-treated with Folic Acid deficiency] results in decreased methylation of DLX1 gene (PMID 20938992)
- [1,2-Dimethylhydrazine co-treated with Folic Acid] results in decreased expression of DMAC1 mRNA (PMID 22206623)
- [1,2-Dimethylhydrazine co-treated with Folic Acid] results in increased expression of DMAC2 mRNA (PMID 22206623)
- [1,2-Dimethylhydrazine co-treated with Folic Acid] results in decreased expression of DMBT1 mRNA (PMID 22206623)
- [Methionine deficiency co-treated with Choline deficiency co-treated with Folic Acid deficiency] results in decreased methylation of and results in increased expression of DMPK (PMID 20938992)
- [Methionine deficiency co-treated with Choline deficiency co-treated with Folic Acid deficiency] results in decreased methylation of DMPK gene (PMID 20938992)
- [Methionine deficiency co-treated with Choline deficiency co-treated with Folic Acid deficiency] results in increased expression of DMPK mRNA (PMID 20938992)
- [Methionine deficiency co-treated with Choline deficiency co-treated with Folic Acid deficiency] results in increased methylation of DMRTA2 gene (PMID 20938992)
- [Methionine deficiency co-treated with Choline deficiency co-treated with Folic Acid deficiency] results in increased methylation of DMRTC2 gene (PMID 20938992)
- [Methionine deficiency co-treated with Choline deficiency co-treated with Folic Acid deficiency] results in decreased methylation of DNAAF1 gene (PMID 20938992)
- Folic Acid inhibits the reaction [1,2-Dimethylhydrazine results in decreased expression of DNAAF10 mRNA] (PMID 22206623)
- [Methionine deficiency co-treated with Choline deficiency co-treated with Folic Acid deficiency] results in increased expression of DNAH11 mRNA (PMID 20938992)
- [Methionine deficiency co-treated with Choline deficiency co-treated with Folic Acid deficiency] results in increased expression of DNAH12 mRNA (PMID 20938992)
- [Methionine deficiency co-treated with Choline deficiency co-treated with Folic Acid deficiency] results in increased expression of DNAH2 mRNA (PMID 20938992)
- [1,2-Dimethylhydrazine co-treated with Folic Acid] results in increased expression of DNAI1 mRNA (PMID 22206623)
- [Methionine deficiency co-treated with Choline deficiency co-treated with Folic Acid deficiency] results in increased expression of DNAI4 mRNA (PMID 20938992)
- [1,2-Dimethylhydrazine co-treated with Folic Acid] results in decreased expression of DNAJA2 mRNA (PMID 22206623)
- [1,2-Dimethylhydrazine co-treated with Folic Acid] results in increased expression of DNAJA4 mRNA (PMID 22206623)
- [1,2-Dimethylhydrazine co-treated with Folic Acid] results in decreased expression of DNAJB11 mRNA (PMID 22206623)
- Folic Acid inhibits the reaction [1,2-Dimethylhydrazine results in increased expression of DNAJB2 mRNA] (PMID 22206623)
- [Methionine deficiency co-treated with Choline deficiency co-treated with Folic Acid deficiency] results in decreased methylation of DNAJB5 gene (PMID 20938992)
- [1,2-Dimethylhydrazine co-treated with Folic Acid] results in decreased expression of DNAJB6 mRNA (PMID 22206623)
- [1,2-Dimethylhydrazine co-treated with Folic Acid] results in decreased expression of DNAJB9 mRNA (PMID 22206623)
- [Methionine deficiency co-treated with Choline deficiency co-treated with Folic Acid deficiency] results in decreased methylation of DNAJC1 gene (PMID 20938992)
- [1,2-Dimethylhydrazine co-treated with Folic Acid] results in decreased expression of DNAJC10 mRNA (PMID 22206623)
- [Methionine deficiency co-treated with Choline deficiency co-treated with Folic Acid deficiency] results in decreased methylation of DNAJC10 gene (PMID 20938992)
- [Methionine deficiency co-treated with Choline deficiency co-treated with Folic Acid deficiency] results in increased expression of DNAJC11 mRNA (PMID 20938992)
- [1,2-Dimethylhydrazine co-treated with Folic Acid] results in decreased expression of DNAJC12 mRNA (PMID 22206623)
- icariin inhibits the reaction [Folic Acid results in decreased expression of DNAJC12 protein] (PMID 38272249)
- [1,2-Dimethylhydrazine co-treated with Folic Acid] results in decreased expression of DNAJC14 mRNA (PMID 22206623)
- [1,2-Dimethylhydrazine co-treated with Folic Acid] results in decreased expression of DNAJC15 mRNA (PMID 22206623)
- [1,2-Dimethylhydrazine co-treated with Folic Acid] results in increased expression of DNAJC18 mRNA (PMID 22206623)
- [1,2-Dimethylhydrazine co-treated with Folic Acid] results in decreased expression of DNAJC19 mRNA (PMID 22206623)
- [Methionine deficiency co-treated with Choline deficiency co-treated with Folic Acid deficiency] results in decreased expression of DNAJC19 mRNA (PMID 20938992)
- [1,2-Dimethylhydrazine co-treated with Folic Acid] results in decreased expression of DNAJC24 mRNA (PMID 22206623)
- [1,2-Dimethylhydrazine co-treated with Folic Acid] results in decreased expression of DNAJC30 mRNA (PMID 22206623)
- [1,2-Dimethylhydrazine co-treated with Folic Acid] results in decreased expression of DNAJC4 mRNA (PMID 22206623)
- [1,2-Dimethylhydrazine co-treated with Folic Acid] results in increased expression of DNAJC7 mRNA (PMID 22206623)
- [1,2-Dimethylhydrazine co-treated with Folic Acid] results in decreased expression of DNAJC8 mRNA (PMID 22206623)
